Tbc1d23 (MGI:MGI:1914831)
Organism: Mus musculus
Type: Gene Ontology causal activity model

Annotated activities:
- Tbc1d23 acts causally upstream of or within regulation of inflammatory response [PMID 22312129]
- Tbc1d23 acts causally upstream of or within positive regulation of interleukin-6 production [PMID 22312129]
- Tbc1d23 acts causally upstream of or within regulation of tumor necrosis factor production [PMID 22312129]